PRE8 (SGD:S000004557)
Organism: Saccharomyces cerevisiae S288C
Type: Gene Ontology causal activity model

Annotated activities:
- PRE8 has no recorded molecular function [no data found: GO_REF:0000015]
- PRE8 acts in proteasomal ubiquitin-independent protein catabolic process [direct assay: PMID 19162040]
- PRE8 acts in proteasome-mediated ubiquitin-dependent protein catabolic process [direct assay: PMID 11545745]
Other statements:
- PRE8 (located in proteasome storage granule) [direct assay: PMID 18504300]
- PRE8 (part of proteasome core complex, alpha-subunit complex) [direct assay: PMID 9087403]